Reaction class: C1b-C1c:*-S1a:C1c+C6a-C1c+C6a
KEGG reaction class RC03218 (atom-type changes at the reaction centre, the different atoms and the matched atoms)

## Substrate-product pairs
[Ribosomal protein uS12]-L-aspartate / [Ribosomal protein uS12]-3-thioaspartate

## Reactions
[Ribosomal protein S12]-L-aspartate + Sulfur donor + S-Adenosyl-L-methionine <=> [Ribosomal protein S12]-3-thioaspartate + L-Methionine + 5'-Deoxyadenosine (R10653)
